Hierarchy: ICD-11 International Classification of Diseases (part 6 of 21)
KEGG BRITE hierarchy br08411

08 Diseases of the nervous system:
  8A21 Progressive focal atrophies
    8A21.0 Posterior cortical atrophy
    8A21.Y Other specified progressive focal atrophies
    8A21.Z Progressive focal atrophies, unspecified
  8A22 Lewy body disease
  8A23 Frontotemporal lobar degeneration
  8A2Y Other specified disorders with neurocognitive impairment as a major feature
  8A2Z Disorders with neurocognitive impairment as a major feature, unspecified
Multiple sclerosis or other white matter disorders
  8A40 Multiple sclerosis
    8A40.0 Relapsing-remitting multiple sclerosis
    8A40.1 Primary progressive multiple sclerosis
    8A40.2 Secondary progressive multiple sclerosis
    8A40.Y Other specified multiple sclerosis
    8A40.Z Multiple sclerosis, unspecified
  8A41 Isolated demyelinating syndromes of the central nervous system
    8A41.0 Transverse myelitis
    8A41.1 Neuromyelitis optica myelin oligodendrocyte glycoprotein antibody-positive
    8A41.Y Other specified isolated demyelinating syndromes of the central nervous system
    8A41.Z Isolated demyelinating syndromes of the central nervous system, unspecified
  8A42 Acute disseminated encephalomyelitis
    8A42.0 Acute haemorrhagic leukoencephalitis
    8A42.Y Other specified acute disseminated encephalomyelitis
    8A42.Z Acute disseminated encephalomyelitis, unspecified
  8A43 Neuromyelitis optica
    8A43.0 Neuromyelitis optica aquaporin-4 antibody positive
    8A43.1 Neuromyelitis optica aquaporin-4 antibody negative
    8A43.2 Single transverse myelitis aquaporin-4 antibody positive
    8A43.3 Recurrent transverse myelitis aquaporin-4 antibody positive
    8A43.4 Single optic neuritis aquaporin-4 antibody positive
    8A43.5 Recurrent optic neuritis aquaporin-4 antibody positive
    8A43.Y Other specified neuromyelitis optica
    8A43.Z Neuromyelitis optica, unspecified
  8A44 Leukodystrophies
    8A44.0 Pelizaeus-Merzbacher disease
    8A44.1 Adrenoleukodystrophy
    8A44.2 Alexander disease
    8A44.3 Certain specified leukodystrophies
    8A44.4 Krabbe disease
    8A44.Z Leukodystrophies, unspecified
  8A45 Secondary white matter disorders
    8A45.0 White matter disorders due to infections
      8A45.00 Human T-cell lymphotropic virus-associated myelopathy
      8A45.01 Subacute sclerosing panencephalitis
      8A45.02 Progressive multifocal leukoencephalopathy
      8A45.0Y Other specified white matter disorders due to infections
      8A45.0Z White matter disorders due to infections, unspecified
    8A45.1 White matter disorders due to toxicity
    8A45.2 White matter disorders due to vascular abnormality or ischemia
      8A45.20 White matter disorder due to CADASIL
      8A45.21 Subacute necrotising myelitis
      8A45.2Y Other specified white matter disorders due to vascular abnormality or ischemia
      8A45.2Z White matter disorders due to vascular abnormality or ischemia, unspecified
    8A45.3 White matter disorders due to nutritional deficiency
      8A45.30 White matter disorder due to vitamin B12 deficiency
      8A45.31 Central pontine myelinolysis
      8A45.3Y Other specified white matter disorders due to nutritional deficiency
      8A45.3Z White matter disorders due to nutritional deficiency, unspecified
    8A45.4 White matter disorders due to certain specified systemic disease
      8A45.40 Demyelination due to sarcoidosis
      8A45.41 Demyelination due to systemic lupus erythematosus
      8A45.42 Demyelination due to Sjögren disease
      8A45.43 Demyelination due to Behcet disease
      8A45.44 Demyelination due to systemic vasculitis
      8A45.45 Demyelination due to mitochondrial disease
      8A45.4Z White matter disorders due to certain specified systemic disease, unspecified
    8A45.Y Other specified secondary white matter disorders
    8A45.Z Secondary white matter disorders, unspecified
  8A46 Central demyelination of corpus callosum
  8A4Y Other specified multiple sclerosis or other white matter disorders
  8A4Z Multiple sclerosis or other white matter disorders, unspecified
Epilepsy or seizures
  8A60 Epilepsy due to structural or metabolic conditions or diseases
    8A60.0 Epilepsy due to prenatal or perinatal brain insults
      8A60.00 Epilepsy due to prenatal or perinatal vascular insults
      8A60.01 Epilepsy due to neonatal hypoxic ischemic encephalopathy
      8A60.0Y Epilepsy due to other prenatal or perinatal brain insults
      8A60.0Z Epilepsy due to unspecified prenatal or perinatal brain insults
    8A60.1 Epilepsy due to cerebrovascular disorders
    8A60.2 Epilepsy due to degenerative brain disorders
    8A60.3 Epilepsy due to dementias
    8A60.4 Epilepsy due to central nervous system infections or infestations
    8A60.5 Epilepsy due to injuries to the head
    8A60.6 Epilepsy due to tumours of the nervous system
    8A60.7 Epilepsy with mesial temporal sclerosis
    8A60.8 Epilepsy due to immune disorders
    8A60.9 Epilepsy due to abnormalities of brain development
    8A60.A Epilepsy due to genetic syndromes with widespread or progressive effects
    8A60.B Epilepsy due to multiple sclerosis or other demyelinating disorders
    8A60.Y Epilepsy due to other structural or metabolic condition or disease
    8A60.Z Epilepsy due to unspecified structural or metabolic condition or disease
  8A61 Genetic or presumed genetic syndromes primarily expressed as epilepsy
    8A61.0 Genetic epileptic syndromes with neonatal onset
      8A61.00 Pyridoxal dependent epilepsy
      8A61.0Y Other specified genetic epileptic syndromes with neonatal onset
      8A61.0Z Genetic epileptic syndromes with neonatal onset, unspecified
    8A61.1 Genetic epileptic syndromes with onset in infancy
      8A61.10 Benign familial infantile epilepsy
      8A61.11 Dravet syndrome
      8A61.12 Epilepsy of infancy with migrating focal seizures
      8A61.1Y Other specified genetic epileptic syndromes with onset in infancy
      8A61.1Z Genetic epileptic syndromes with onset in infancy, unspecified
    8A61.2 Genetic epileptic syndromes with childhood onset
      8A61.20 Benign childhood epilepsy with centro-temporal spikes
      8A61.21 Childhood absence epilepsy
      8A61.22 Epilepsy with myoclonic-astatic seizures
      8A61.23 Myoclonic absences or absences with myoclonias
      8A61.2Y Other specified genetic epileptic syndromes with childhood onset
      8A61.2Z Genetic epileptic syndromes with childhood onset, unspecified
    8A61.3 Genetic epileptic syndrome with adolescent or adult onset
      8A61.30 Juvenile myoclonic epilepsy
      8A61.31 Juvenile absence epilepsy
      8A61.32 Benign adult familial myoclonus epilepsy
      8A61.3Y Other specified genetic epileptic syndrome with adolescent or adult onset
      8A61.3Z Genetic epileptic syndrome with adolescent or adult onset, unspecified
    8A61.4 Genetic epileptic syndromes with variable age of onset
      8A61.40 Reflex epilepsies
      8A61.41 Progressive myoclonic epilepsy
      8A61.4Y Other specified genetic epileptic syndromes with variable age of onset
      8A61.4Z Genetic epileptic syndromes with variable age of onset, unspecified
    8A61.Y Other specified genetic or presumed genetic syndromes primarily expressed as epilepsy
    8A61.Z Genetic or presumed genetic syndromes primarily expressed as epilepsy, unspecified
  8A62 Epileptic encephalopathies
    8A62.0 Infantile spasms
    8A62.1 Lennox-Gastaut syndrome
    8A62.2 Acquired epileptic aphasia
    8A62.Y Other specified epileptic encephalopathies
    8A62.Z Epileptic encephalopathies, unspecified
  8A63 Seizure due to acute causes
    8A63.0 Febrile seizures
      8A63.00 Simple febrile seizures
      8A63.01 Complex febrile seizures
      8A63.0Y Other specified febrile seizures
      8A63.0Z Febrile seizures, unspecified
    8A63.Y Seizure due to other acute cause
    8A63.Z Seizure due to unspecified acute cause
  8A64 Single seizure due to remote causes
  8A65 Single unprovoked seizure
  8A66 Status epilepticus
    8A66.0 Convulsive status epilepticus
    8A66.1 Non-convulsive status epilepticus
      8A66.10 Absence status epilepticus
      8A66.1Y Other specified non-convulsive status epilepticus
      8A66.1Z Non-convulsive status epilepticus, unspecified
    8A66.Y Other specified status epilepticus
    8A66.Z Status epilepticus, unspecified
  8A67 Acute repetitive seizures
  8A68 Types of seizures
    8A68.0 Focal unaware seizure
    8A68.1 Absence seizures, atypical
    8A68.2 Absence seizures, typical
    8A68.3 Focal aware seizure
    8A68.4 Generalised tonic-clonic seizure
    8A68.5 Generalised myoclonic seizure
    8A68.6 Generalised tonic seizure
    8A68.7 Generalised atonic seizure
    8A68.Y Other specified type of seizure
    8A68.Z Type of seizure, unspecified
  8A6Y Other specified epilepsy or seizures
  8A6Z Epilepsy or seizures, unspecified
Headache disorders
  8A80 Migraine
    8A80.0 Migraine without aura
    8A80.1 Migraine with aura
      8A80.10 Hemiplegic migraine
      8A80.1Y Other specified migraine with aura
      8A80.1Z Migraine with aura, unspecified
    8A80.2 Chronic migraine
    8A80.3 Complications related to migraine
      8A80.30 Status migrainosus
      8A80.3Y Other specified complications related to migraine
      8A80.3Z Complications related to migraine, unspecified
    8A80.4 Cyclic vomiting syndrome
    8A80.Y Other specified migraine
    8A80.Z Migraine, unspecified
  8A81 Tension-type headache
    8A81.0 Infrequent episodic tension-type headache
    8A81.1 Frequent episodic tension-type headache
    8A81.2 Chronic tension-type headache
    8A81.Y Other specified tension-type headache
    8A81.Z Tension-type headache, unspecified
  8A82 Trigeminal autonomic cephalalgias
  8A83 Other primary headache disorder
  8A84 Secondary headache
    8A84.0 Acute headache associated with traumatic injury to the head
    8A84.1 Persistent headache associated with traumatic injury to the head
    8A84.Y Other specified secondary headache
    8A84.Z Secondary headache, unspecified
  8A85 Painful cranial neuropathies or other facial pains
  8A8Y Other specified headache disorders
  8A8Z Headache disorders, unspecified
Cerebrovascular diseases
  Intracranial haemorrhage
    8B00 Intracerebral haemorrhage
      8B00.0 Deep hemispheric haemorrhage
      8B00.1 Lobar haemorrhage
      8B00.2 Brainstem haemorrhage
      8B00.3 Cerebellar haemorrhage
      8B00.4 Intraventricular haemorrhage without parenchymal haemorrhage
      8B00.5 Haemorrhage of multiple sites
      8B00.Z Intracerebral haemorrhage, site unspecified
    8B01 Subarachnoid haemorrhage
      8B01.0 Aneurysmal subarachnoid haemorrhage
      8B01.1 Non-aneurysmal subarachnoid haemorrhage
      8B01.2 Subarachnoid haemorrhage not known if aneurysmal or non-aneurysmal
    8B02 Nontraumatic subdural haemorrhage
    8B03 Nontraumatic epidural haemorrhage
    8B0Z Intracranial haemorrhage, unspecified
  Cerebral ischaemia
    8B10 Transient ischaemic attack
      8B10.0 Amaurosis fugax
      8B10.Y Other specified transient ischaemic attack
      8B10.Z Transient ischaemic attack, unspecified
    8B11 Cerebral ischaemic stroke
      8B11.0 Cerebral ischaemic stroke due to extracranial large artery atherosclerosis
      8B11.1 Cerebral ischaemic stroke due to intracranial large artery atherosclerosis
      8B11.2 Cerebral ischaemic stroke due to embolic occlusion
        8B11.20 Cerebral ischaemic stroke due to cardiac embolism
        8B11.21 Cerebral ischaemic stroke due to aortic arch embolism
        8B11.22 Cerebral ischaemic stroke due to paradoxical embolism
        8B11.2Y Cerebral ischaemic stroke due to other specified embolic occlusion
        8B11.2Z Cerebral ischaemic stroke due to embolic occlusion, unspecified
      8B11.3 Cerebral ischaemic stroke due to small artery occlusion
      8B11.4 Cerebral ischaemic stroke due to other known cause
        8B11.40 Cerebral ischaemic stroke due to global hypoperfusion with watershed infarct
        8B11.41 Cerebral ischaemic stroke due to other non-atherosclerotic arteriopathy
        8B11.42 Cerebral ischaemic stroke due to hypercoagulable state
        8B11.43 Cerebral ischaemic stroke in association with subarachnoid haemorrhage
        8B11.44 Cerebral ischemic stroke from dissection
      8B11.5 Cerebral ischaemic stroke of unknown cause
        8B11.50 Cerebral ischaemic stroke due to unspecified occlusion or stenosis of extracranial large artery
        8B11.51 Cerebral ischaemic stroke due to unspecified occlusion or stenosis of intracranial large artery
        8B11.5Z Cerebral ischaemic stroke, unspecified
    8B1Y Other specified cerebral ischaemia
    8B1Z Cerebral ischaemia, unspecified
  8B20 Stroke not known if ischaemic or haemorrhagic
  8B21 Cerebrovascular disease with no acute cerebral symptom
    8B21.0 Silent cerebral infarct
    8B21.1 Silent cerebral microbleed
    8B21.Y Other specified cerebrovascular disease with no acute cerebral symptom
    8B21.Z Cerebrovascular disease with no acute cerebral symptom, unspecified
  8B22 Certain specified cerebrovascular diseases
    8B22.0 Dissection of cerebral arteries
    8B22.1 Cerebral venous thrombosis
    8B22.2 Cerebral vasoconstriction syndromes
    8B22.3 Isolated cerebral amyloid angiopathy
    8B22.4 Intracranial vascular malformation
      8B22.40 Arteriovenous malformation of cerebral vessels
      8B22.41 Cerebral cavernous malformation
      8B22.42 Dural arteriovenous fistula
      8B22.43 Carotid cavernous fistula
      8B22.4Y Other specified intracranial vascular malformation
      8B22.4Z Intracranial vascular malformation, unspecified
    8B22.5 Cerebral aneurysm, nonruptured
    8B22.6 Familial cerebral saccular aneurysm
    8B22.7 Cerebral arteritis, not elsewhere classified
      8B22.70 Primary cerebral arteritis
      8B22.7Y Other specified cerebral arteritis, not elsewhere classified
      8B22.7Z Cerebral arteritis, not elsewhere classified, unspecified
    8B22.8 Hypertensive encephalopathy
    8B22.9 Migraine-induced stroke
    8B22.A Subclavian steal syndrome
    8B22.B Moyamoya syndrome
    8B22.C Hereditary cerebrovascular diseases
      8B22.C0 CADASIL [cerebral autosomal dominant arteriopathy with subcortical infarcts and leukoencephalopathy] syndrome
      8B22.C1 CARASIL [cerebral autosomal recessive arteriopathy with subcortical infarcts and leukoencephalopathy] syndrome
      8B22.CY Other specified hereditary cerebrovascular diseases
      8B22.CZ Hereditary cerebrovascular diseases, unspecified
    8B22.Y Other specified cerebrovascular disease
  8B23 Cerebrovascular abnormalities
  8B24 Hypoxic-ischaemic encephalopathy
    8B24.0 Anoxic-ischaemic encephalopathy
    8B24.Y Other specified hypoxic-ischaemic encephalopathy
    8B24.Z Hypoxic-ischaemic encephalopathy, unspecified
  8B25 Late effects of cerebrovascular disease
    8B25.0 Late effects of cerebral ischemic stroke
    8B25.1 Late effects of intracerebral haemorrhage
    8B25.2 Late effects of subarachnoid haemorrhage
    8B25.3 Late effects of other nontraumatic intracranial haemorrhage
    8B25.4 Late effects of stroke not known if ischaemic or haemorrhagic
    8B25.Y Late effects of other specified cerebrovascular disease
    8B25.Z Late effects of cerebrovascular disease, unspecified
  8B26 Vascular syndromes of brain in cerebrovascular diseases
    8B26.0 Brainstem stroke syndrome
    8B26.1 Cerebellar stroke syndrome
    8B26.2 Middle cerebral artery syndrome
    8B26.3 Anterior cerebral artery syndrome
    8B26.4 Posterior cerebral artery syndrome
    8B26.5 Lacunar syndromes
      8B26.50 Pure motor lacunar syndrome
      8B26.51 Pure sensory lacunar syndrome
      8B26.5Y Other specified lacunar syndromes
      8B26.5Z Lacunar syndromes, unspecified
    8B26.Y Other specified vascular syndromes of brain in cerebrovascular diseases
    8B26.Z Vascular syndromes of brain in cerebrovascular diseases, unspecified
  8B2Z Cerebrovascular diseases, unspecified
Spinal cord disorders excluding trauma
  8B40 Cauda equina syndrome
  8B41 Myelitis
  8B42 Myelopathy
  8B43 Non-compressive vascular myelopathies
    8B43.0 Acute arterial infarction of the spinal cord
    8B43.1 Acute venous infarction of the spinal cord
    8B43.2 Chronic venous infarction of the spinal cord
    8B43.Y Other specified non-compressive vascular myelopathies
    8B43.Z Non-compressive vascular myelopathies, unspecified
  8B44 Degenerative myelopathic disorders
    8B44.0 Hereditary spastic paraplegia
      8B44.00 Autosomal dominant hereditary spastic paraplegia
      8B44.01 Autosomal recessive hereditary spastic paraplegia
      8B44.02 X-linked hereditary spastic paraplegia
      8B44.0Y Other specified hereditary spastic paraplegia
      8B44.0Z Hereditary spastic paraplegia, unspecified
    8B44.Y Other specified degenerative myelopathic disorders
    8B44.Z Degenerative myelopathic disorders, unspecified
  8B4Y Other specified spinal cord disorders excluding trauma
  8B4Z Spinal cord disorders excluding trauma, unspecified
Motor neuron diseases or related disorders
  8B60 Motor neuron disease
    8B60.0 Amyotrophic lateral sclerosis
    8B60.1 Progressive bulbar palsy
    8B60.2 Progressive pseudobulbar palsy
    8B60.3 Progressive muscular atrophy
    8B60.4 Primary lateral sclerosis
    8B60.5 Amyotrophic lateral sclerosis-Plus
    8B60.6 Monomelic amyotrophy
    8B60.7 Madras type motor neuron disease
    8B60.Y Other specified motor neuron disease
    8B60.Z Motor neuron disease, unspecified
  8B61 Spinal muscular atrophy
    8B61.0 Infantile spinal muscular atrophy, Type I
    8B61.1 Late infantile spinal muscular atrophy, Type II
    8B61.2 Juvenile form spinal muscular dystrophy, Type III
    8B61.3 Adult onset spinal muscular atrophy, Type IV
    8B61.4 Localised spinal muscular atrophy
    8B61.Y Other specified spinal muscular atrophy
    8B61.Z Spinal muscular atrophy, unspecified
  8B62 Post polio progressive muscular atrophy
  8B6Y Other specified motor neuron diseases or related disorders
  8B6Z Motor neuron diseases or related disorders, unspecified
Disorders of nerve root, plexus or peripheral nerves
  Disorders of cranial nerves
    8B80 Disorders of olfactory nerve
    8B81 Disorders of vestibulocochlear nerve
      8B81.0 Brainstem lesion
      8B81.Y Other specified disorders of vestibulocochlear nerve
      8B81.Z Disorders of vestibulocochlear nerve, unspecified
    8B82 Disorders of trigeminal nerve
      8B82.0 Trigeminal neuralgia
      8B82.Z Disorders of trigeminal nerve, unspecified
    8B83 Disorders of spinal accessory nerve
    8B84 Disorders of hypoglossal nerve
    8B85 Disorders of multiple cranial nerves
    8B86 Disorders of vagus nerve
    8B87 Disorders of glossopharyngeal nerve
    8B88 Disorders of facial nerve
      8B88.0 Bell palsy
      8B88.1 Facial myokymia
      8B88.2 Hemifacial spasm
      8B88.3 Facial neuritis
      8B88.Y Other specified disorders of facial nerve
      8B88.Z Disorders of facial nerve, unspecified
    8B8Y Other specified disorders of cranial nerves
    8B8Z Disorders of cranial nerves, unspecified
  Nerve root or plexus disorders
    8B90 Nerve root or plexus compressions
    8B91 Brachial plexus disorders
      8B91.0 Neuralgic shoulder amyotrophy
      8B91.1 Thoracic outlet syndrome due to cervical rib
      8B91.Y Other specified brachial plexus disorders
      8B91.Z Brachial plexus disorders, unspecified
    8B92 Lumbosacral plexus disorders
      8B92.0 Post radiation lumbosacral plexopathy
      8B92.1 Vasculitic lumbosacral plexopathy
      8B92.2 Diabetic lumbosacral plexopathy
      8B92.3 Lumbosacral radiculoplexopathy
      8B92.Y Other specified lumbosacral plexus disorders
      8B92.Z Lumbosacral plexus disorders, unspecified
    8B93 Radiculopathy
      8B93.0 Radiculopathy due to compression
      8B93.1 Radiculopathy due to metabolic disorders
      8B93.2 Radiculopathy due to electric shock or lightning
      8B93.3 Radiculopathy due to radiation injury
      8B93.4 Radiculopathy due to nutritional deficiencies
      8B93.5 Radiculopathy due to toxicity
      8B93.6 Radiculopathy due to intervertebral disc disorders
      8B93.7 Radiculopathy due to neoplastic disease
      8B93.8 Radiculopathy due to spondylosis
      8B93.Y Other specified radiculopathy
      8B93.Z Radiculopathy, unspecified
    8B94 Diabetic radiculoplexoneuropathy
    8B95 Secondary brachial plexus lesion due to certain specified disorders
    8B9Y Other specified nerve root or plexus disorders
    8B9Z Nerve root or plexus disorders, unspecified
  Polyneuropathy
    8C00 Idiopathic progressive neuropathy
    8C01 Inflammatory polyneuropathy
      8C01.0 Acute inflammatory demyelinating polyneuropathy
      8C01.1 Post vaccinal neuropathy
      8C01.2 Subacute inflammatory demyelinating polyneuropathy
      8C01.3 Chronic inflammatory demyelinating polyneuropathy
      8C01.Y Other specified inflammatory polyneuropathy
      8C01.Z Inflammatory polyneuropathy, unspecified
    8C03 Other secondary polyneuropathy
      8C03.0 Diabetic polyneuropathy
      8C03.1 Polyneuropathy due to infectious diseases
      8C03.2 Polyneuropathy in neoplastic disease
      8C03.3 Polyneuropathy in nutritional deficiency
      8C03.4 Polyneuropathy in systemic connective tissue disorders
      8C03.Y Other specified secondary polyneuropathy
      8C03.Z Other secondary polyneuropathy, unspecified
    8C0Y Other specified polyneuropathy
    8C0Z Polyneuropathy, unspecified
  Mononeuropathy
    8C10 Mononeuropathies of upper limb
      8C10.0 Carpal tunnel syndrome
      8C10.1 Lesion of ulnar nerve
      8C10.2 Lesion of radial nerve
      8C10.Y Other specified mononeuropathies of upper limb
      8C10.Z Mononeuropathies of upper limb, unspecified
    8C11 Mononeuropathies of lower limb
      8C11.0 Lesion of sciatic nerve
        8C11.00 Sciatic nerve piriformis syndrome
        8C11.0Y Other specified lesion of sciatic nerve
        8C11.0Z Lesion of sciatic nerve, unspecified
      8C11.1 Meralgia paraesthetica
      8C11.2 Lesion of femoral nerve
      8C11.3 Lesion of common peroneal nerve
      8C11.4 Lesion of tibial nerve
      8C11.5 Tarsal tunnel syndrome
      8C11.6 Lesion of plantar nerve
      8C11.Y Other specified mononeuropathies of lower limb
      8C11.Z Mononeuropathies of lower limb, unspecified
    8C12 Certain specified mononeuropathies
      8C12.0 Intercostal neuropathy
      8C12.1 Mononeuritis multiplex
      8C12.2 Lesion of suprascapular nerve
      8C12.3 Lesion of axillary nerve
      8C12.4 Lesion of long thoracic nerve
      8C12.5 Traumatic neuroma, not otherwise specified
      8C12.Y Mononeuropathy of other specified nerve
    8C1Y Mononeuropathy of other specified site
    8C1Z Mononeuropathy of unspecified site
  Hereditary neuropathy
    8C20 Hereditary motor and sensory neuropathy
      8C20.0 Charcot-Marie-Tooth disease 1 demyelinating
      8C20.1 Charcot-Marie-Tooth disease 2 axonal
      8C20.2 Intermediate Charcot-Marie-Tooth disease
      8C20.Y Other specified hereditary motor and sensory neuropathy
      8C20.Z Hereditary motor and sensory neuropathy, unspecified
    8C21 Hereditary sensory or autonomic neuropathy
      8C21.0 Hereditary sensory and autonomic neuropathy type I
      8C21.1 Hereditary sensory and autonomic neuropathy type III
      8C21.2 Hereditary sensory and autonomic neuropathy type IV
      8C21.3 Hereditary sensory and autonomic neuropathy type V
      8C21.Y Other specified hereditary sensory or autonomic neuropathy
      8C21.Z Hereditary sensory or autonomic neuropathy, unspecified
    8C2Y Other specified hereditary neuropathy
    8C2Z Hereditary neuropathy, unspecified
  8C4Y Other specified disorders of nerve root, plexus or peripheral nerves
  8C4Z Disorders of nerve root, plexus or peripheral nerves, unspecified
Diseases of neuromuscular junction or muscle
  Myasthenia gravis or certain specified neuromuscular junction disorders
    8C60 Myasthenia gravis
      8C60.0 Drug-induced myasthenia gravis
      8C60.Y Other specified myasthenia gravis
      8C60.Z Myasthenia gravis, unspecified
    8C61 Congenital myasthenic syndromes
    8C62 Lambert-Eaton syndrome
    8C6Y Other specified neuromuscular junction disorders
    8C6Z Neuromuscular junction disorders, unspecified
  Primary disorders of muscles
    8C70 Muscular dystrophy
      8C70.0 Becker muscular dystrophy
      8C70.1 Duchenne muscular dystrophy
      8C70.2 Emery-Dreifuss muscular dystrophy
      8C70.3 Facioscapulohumeral muscular dystrophy
      8C70.4 Limb-girdle muscular dystrophy
        8C70.40 Dominant limb-girdle muscular dystrophy
        8C70.41 Recessive limb-girdle muscular dystrophy
        8C70.4Y Other specified limb-girdle muscular dystrophy
        8C70.4Z Limb-girdle muscular dystrophy, unspecified
      8C70.5 Scapuloperoneal muscular dystrophy
      8C70.6 Congenital muscular dystrophy
      8C70.Y Other specified muscular dystrophy
      8C70.Z Muscular dystrophy, unspecified
    8C71 Myotonic disorders
      8C71.0 Myotonic dystrophy
      8C71.1 Chondrodystrophic myotonia
      8C71.2 Myotonia congenita
      8C71.3 Drug-induced myotonia
      8C71.4 Neuromyotonia
      8C71.5 Pseudomyotonia
      8C71.Y Other specified myotonic disorders
      8C71.Z Myotonic disorders, unspecified
    8C72 Congenital myopathies
      8C72.0 Congenital myopathy with structural abnormalities
        8C72.00 Nemaline myopathy
        8C72.01 Centronuclear myopathy
        8C72.02 Central core disease
        8C72.0Y Other specified congenital myopathy with structural abnormalities
        8C72.0Z Congenital myopathy with structural abnormalities, unspecified
      8C72.1 Congenital myopathy with no structural abnormalities
      8C72.Y Other specified congenital myopathies
      8C72.Z Congenital myopathies, unspecified
    8C73 Mitochondrial myopathies
      8C73.0 Autosomal recessive cardiomyopathy or ophthalmoplegia
      8C73.1 Neuropathy, ataxia, and retinitis pigmentosa
      8C73.Y Other specified mitochondrial myopathies
      8C73.Z Mitochondrial myopathies, unspecified
    8C74 Periodic paralyses or disorders of muscle membrane excitability
      8C74.0 Paramyotonia congenita
      8C74.1 Periodic paralysis
        8C74.10 Hypokalaemic periodic paralysis
        8C74.11 Hyperkalaemic periodic paralysis
        8C74.1Y Other specified periodic paralysis
        8C74.1Z Periodic paralysis, unspecified
      8C74.Y Other specified periodic paralyses or disorders of muscle membrane excitability
      8C74.Z Periodic paralyses or disorders of muscle membrane excitability, unspecified
    8C75 Distal myopathies
    8C76 Myofibrillar myopathy
    8C77 Ocular myopathy
    8C78 Malignant hyperthermia or hyperpyrexia
    8C7Y Other specified primary disorders of muscles
    8C7Z Primary disorders of muscles, unspecified
  Secondary myopathies
    8C80 Drug-induced myopathy
    8C81 Autoimmune myopathy
    8C82 Myopathy in certain specified infectious or parasitic disease
    8C83 Myopathy in certain specified endocrine disease
    8C84 Secondary rhabdomyolysis
    8C8Y Other specified secondary myopathies
    8C8Z Secondary myopathies, unspecified
  8D0Y Other specified diseases of muscle
  8D0Z Diseases of muscle, unspecified
Cerebral palsy
  8D20 Spastic cerebral palsy
    8D20.0 Spastic unilateral cerebral palsy
    8D20.1 Spastic bilateral cerebral palsy
      8D20.10 Spastic quadriplegic cerebral palsy
      8D20.11 Spastic diplegic cerebral palsy
      8D20.1Z Spastic bilateral cerebral palsy, unspecified
    8D20.Y Other specified spastic cerebral palsy
    8D20.Z Spastic cerebral palsy, unspecified
  8D21 Dyskinetic cerebral palsy
  8D22 Ataxic cerebral palsy
  8D23 Worster-Drought syndrome
  8D2Y Other specified cerebral palsy
  8D2Z Cerebral palsy, unspecified
Nutritional or toxic disorders of the nervous system
  8D40 Neurological disorders due to nutrient deficiency
    8D40.0 Encephalopathy due to nutritional deficiency
    8D40.1 Neuropathy due to nutritional deficiency
    8D40.2 Myopathy due to nutritional deficiency
    8D40.3 Intellectual developmental disorder due to nutritional deficiency
    8D40.Y Other specified neurological disorders due to nutrient deficiency
    8D40.Z Neurological disorders due to nutrient deficiency, unspecified
  8D41 Neurological disorders due to an excess of micro or macro nutrients
    8D41.0 Peripheral neuropathy due to vitamin B6 hyperalimentation
    8D41.1 Myopathy due to hypercalcaemia
    8D41.2 Pseudotumour Cerebri related to Hypervitaminosis A
    8D41.Y Other specified neurological disorders due to an excess of micro or macro nutrients
    8D41.Z Neurological disorders due to an excess of micro or macro nutrients, unspecified
  8D42 Neurological disorders due to overweight or obesity in adults or children
  8D43 Neurological disorders due to toxicity
    8D43.0 Encephalopathy due to toxicity
      8D43.00 Encephalopathy due to ammonia
      8D43.0Y Other specified encephalopathy due to toxicity
      8D43.0Z Encephalopathy due to toxicity, unspecified
    8D43.1 Cognitive impairment due to toxicity
    8D43.2 Neuropathy due to toxicity
      8D43.20 Drug-induced polyneuropathy
      8D43.21 Post radiation polyneuropathy
      8D43.2Y Other specified neuropathy due to toxicity
      8D43.2Z Neuropathy due to toxicity, unspecified
    8D43.3 Myopathy due to toxicity
    8D43.4 Movement disorders due to toxicity
    8D43.5 Cassava poisoning
    8D43.Y Other specified neurological disorders due to toxicity
    8D43.Z Neurological disorders due to toxicity, unspecified
  8D44 Alcohol-related neurological disorders
    8D44.0 Alcoholic polyneuropathy
    8D44.1 Alcoholic myopathy
    8D44.Y Other specified alcohol-related neurological disorders
    8D44.Z Alcohol-related neurological disorders, unspecified
  8D4Y Other specified nutritional or toxic disorders of the nervous system
  8D4Z Nutritional or toxic disorders of the nervous system, unspecified
Disorders of cerebrospinal fluid pressure or flow
  8D60 Increased intracranial pressure
    8D60.0 Brain herniation syndromes
    8D60.1 Cerebral oedema
    8D60.Y Other specified increased intracranial pressure
    8D60.Z Increased intracranial pressure, unspecified
  8D61 Intracranial hypotension
    8D61.0 Spontaneous intracranial hypotension
    8D61.1 Secondary intracranial hypotension
    8D61.Y Other specified intracranial hypotension
    8D61.Z Intracranial hypotension, unspecified
  8D62 Cerebrospinal fluid rhinorrhoea
  8D63 Cerebrospinal fluid otorrhoea
  8D64 Hydrocephalus
    8D64.0 Communicating hydrocephalus
      8D64.00 Increased cerebrospinal fluid production
      8D64.01 Congenital agenesis of arachnoid villi
      8D64.02 Post haemorrhagic hydrocephalus
      8D64.03 Post traumatic hydrocephalus
      8D64.04 Normal-pressure hydrocephalus
      8D64.0Y Other specified communicating hydrocephalus
      8D64.0Z Communicating hydrocephalus, unspecified
    8D64.1 Non-communicating hydrocephalus
      8D64.10 Hydrocephalus due to structural malformations
      8D64.1Y Other specified non-communicating hydrocephalus
      8D64.1Z Non-communicating hydrocephalus, unspecified
    8D64.2 Ex-vacuo hydrocephalus
    8D64.Z Hydrocephalus, unspecified
  8D65 Cerebrospinal fluid fistula
  8D66 Syringomyelia or syringobulbia
    8D66.0 Idiopathic syringomyelia
    8D66.1 Syringomyelia due to certain specified cause
    8D66.2 Syringobulbia
    8D66.Y Other specified syringomyelia or syringobulbia
    8D66.Z Syringomyelia or syringobulbia, unspecified
  8D67 Intracranial arachnoid cyst
  8D68 Porencephalic cyst
  8D6Y Other specified disorders of cerebrospinal fluid pressure or flow
  8D6Z Disorders of cerebrospinal fluid pressure or flow, unspecified
Disorders of autonomic nervous system
  8D80 Congenital malformations of the autonomic nervous system
  8D81 Inherited autonomic nervous system disorders
  8D82 Autoimmune disorders involving the autonomic nervous system
  8D83 Autonomic nervous system disorder due to infection
  8D84 Pure autonomic nervous system failure
  8D85 Autonomic nervous system disorder due to substances
  8D86 Autonomic nervous system hyperactivity
  8D87 Autonomic nervous system disorder due to certain specified neurodegenerative disorder
    8D87.0 Multiple system atrophy
      8D87.00 Multiple system atrophy, Cerebellar type
      8D87.01 Multiple system atrophy, Parkinsonism
      8D87.0Y Other specified multiple system atrophy
      8D87.0Z Multiple system atrophy, unspecified
    8D87.Y Other specified autonomic nervous system disorder due to specified neurodegenerative disorder
  8D88 Autonomic neuropathies
    8D88.0 Autonomic neuropathy due to sodium channelopathies
    8D88.1 Autonomic neuropathy due to diabetes mellitus
    8D88.2 Immune mediated autonomic neuropathy
    8D88.3 Autonomic disorder due to toxins
    8D88.4 Autonomic neuropathy in endocrine and metabolic diseases
    8D88.Y Other specified autonomic neuropathies
    8D88.Z Autonomic neuropathies, unspecified
  8D89 Disorders of orthostatic tolerance
    8D89.0 Reflex syncope
    8D89.1 Syncope due to autonomic failure
    8D89.2 Postural orthostatic tachycardia syndrome
    8D89.3 Baroreflex failure
    8D89.Y Other specified disorders of orthostatic tolerance
    8D89.Z Disorders of orthostatic tolerance, unspecified
  8D8A Focal or segmental autonomic disorders
    8D8A.1 Horner syndrome
    8D8A.2 Episodic anisocoria
    8D8A.Y Other specified focal or segmental autonomic disorders
    8D8A.Z Focal or segmental autonomic disorders, unspecified
  8D8B Disorders affecting autonomic synaptic neurotransmission
  8D8C Autonomic dysreflexia
  8D8D Hypoglycaemia unawareness
  8D8Y Other specified disorders of autonomic nervous system
  8D8Z Disorders of autonomic nervous system, unspecified
Human prion diseases
  8E00 Sporadic Creutzfeldt-Jakob Disease
  8E01 Acquired prion disease
    8E01.0 Iatrogenically acquired Creutzfeldt-Jakob Disease
    8E01.1 Kuru
    8E01.2 Variant Creutzfeldt-Jakob Disease
    8E01.3 Other acquired Creutzfeldt-Jakob Disease
    8E01.Z Acquired prion disease, unspecified
  8E02 Genetic prion diseases
    8E02.0 Genetic Creutzfeldt-Jakob disease
    8E02.1 Gerstmann-Straussler-Scheinker syndrome
    8E02.2 Fatal familial insomnia
    8E02.Y Other specified genetic prion diseases
    8E02.Z Genetic prion diseases, unspecified
  8E03 Variably protease sensitive prionopathy
  8E0Y Other specified human prion diseases
  8E0Z Human prion diseases, unspecified
Disorders of consciousness
  8E20 Persistent vegetative state
  8E21 Permanent vegetative state
  8E22 Minimally conscious state
    8E22.0 Minimally conscious state plus
    8E22.1 Minimally conscious state minus
    8E22.Y Other specified minimally conscious state
    8E22.Z Minimally conscious state, unspecified
  8E2Y Other specified disorders of consciousness
  8E2Z Disorders of consciousness, unspecified
Certain disorders of the nervous system
  8E40 Disorders of the meninges excluding infection
    8E40.0 Neoplastic meningitis
    8E40.1 Chemical meningitis
    8E40.2 Inflammatory meningitis
    8E40.3 Arachnoiditis
    8E40.Y Other specified disorders of the meninges excluding infection
    8E40.Z Disorders of the meninges excluding infection, unspecified
  8E41 Pachymeningitis
    8E41.0 Pachymeningitis due to infection
    8E41.1 Idiopathic hypertrophic pachymeningitis
    8E41.Y Other specified pachymeningitis
    8E41.Z Pachymeningitis, unspecified
  8E42 Superficial siderosis of the nervous system
  8E43 Pain disorders
    8E43.0 Neuropathic pain
      8E43.00 Phantom limb syndrome
      8E43.0Y Other specified neuropathic pain
      8E43.0Z Neuropathic pain, unspecified
    8E43.Y Other specified pain disorders
    8E43.Z Pain disorders, unspecified
  8E44 Post anoxic brain damage
  8E45 Locked-in syndrome
  8E46 Reye syndrome
  8E47 Encephalopathy, not elsewhere classified
  8E48 Encephalitis, not elsewhere classified
  8E49 Postviral fatigue syndrome
  8E4A Paraneoplastic or autoimmune disorders of the nervous system
    8E4A.0 Paraneoplastic or autoimmune disorders of the central nervous system, brain or spinal cord
    8E4A.1 Paraneoplastic or autoimmune disorders of the peripheral or autonomic nervous system
    8E4A.2 Paraneoplastic or autoimmune neuromuscular transmission disorders
    8E4A.3 Paraneoplastic or autoimmune disorders of the muscle
    8E4A.Y Other specified paraneoplastic or autoimmune disorders of the nervous system
    8E4A.Z Paraneoplastic or autoimmune disorders of the nervous system, unspecified
Postprocedural disorders of the nervous system
  8E60 Post ventricular shunting leak
  8E61 Post radiation injury of the nervous system
    8E61.0 Radiation-induced brain injury
    8E61.1 Spinal cord irradiation
    8E61.Z Post radiation injury of the nervous system, unspecified
  8E62 Postprocedural meningitis
  8E63 Post pump encephalopathy
  8E64 Multifocal cerebral infarctions
  8E66 Intracranial hypotension due to lumbar puncture
  8E67 Cerebrospinal fluid leak due to surgery or lumbar puncture
8E7Y Other specified diseases of the nervous system
8E7Z Diseases of the nervous system, unspecified

09 Diseases of the visual system:
Disorders of the ocular adnexa or orbit
  Disorders of eyelid or peri-ocular area
    9A00 Congenital malposition of eyelids
      9A00.0 Dystopia canthorum
      9A00.1 Telecanthus
      9A00.Y Other specified congenital malposition of eyelids
      9A00.Z Congenital malposition of eyelids, unspecified
    9A01 Infectious disorders of eyelid
      9A01.0 Preseptal cellulitis
      9A01.1 Abscess of eyelid
      9A01.2 Hordeolum
        9A01.20 Hordeolum externum
        9A01.21 Hordeolum internum
        9A01.2Z Hordeolum, unspecified
      9A01.3 Infectious blepharitis
      9A01.4 Infestation of eyelid
      9A01.Y Other specified infectious disorders of eyelid
      9A01.Z Unspecified infectious disorders of eyelid
    9A02 Inflammatory disorders of eyelid
      9A02.0 Chalazion
        9A02.00 Chalazion externum
        9A02.01 Chalazion internum
        9A02.0Z Chalazion, unspecified
      9A02.1 Posterior blepharitis
      9A02.2 Ligneous conjunctivitis
      9A02.4 Meibomian gland dysfunction
      9A02.Y Other specified inflammatory disorders of eyelid
      9A02.Z Inflammatory disorders of eyelid, unspecified
    9A03 Acquired malposition of eyelid
      9A03.0 Blepharoptosis
        9A03.00 Marcus-Gunn syndrome
        9A03.01 Mechanical ptosis of eyelid
        9A03.02 Myogenic ptosis of eyelid
        9A03.03 Paralytic ptosis of eyelid
        9A03.0Y Other specified blepharoptosis
        9A03.0Z Blepharoptosis, unspecified
      9A03.1 Entropion of eyelid
        9A03.10 Cicatricial entropion of eyelid
        9A03.11 Mechanical entropion of eyelid
        9A03.12 Senile entropion of eyelid
        9A03.13 Spastic entropion of eyelid
        9A03.1Y Other specified entropion of eyelid
        9A03.1Z Entropion of eyelid, unspecified
      9A03.2 Ectropion of eyelid
        9A03.20 Cicatricial ectropion of eyelid
        9A03.21 Mechanical ectropion of eyelid
        9A03.22 Senile ectropion of eyelid
        9A03.23 Spastic ectropion of eyelid
        9A03.24 Floppy eyelid syndrome
        9A03.2Y Other specified ectropion of eyelid
        9A03.2Z Ectropion of eyelid, unspecified
      9A03.3 Eyelid retraction
      9A03.4 Lagophthalmos
        9A03.40 Cicatricial lagophthalmos
        9A03.41 Mechanical lagophthalmos
        9A03.42 Paralytic lagophthalmos
        9A03.4Y Other specified lagophthalmos
        9A03.4Z Lagophthalmos, unspecified
      9A03.5 Dermatochalasis of eyelid
      9A03.Y Other specified acquired malposition of eyelid
      9A03.Z Acquired malposition of eyelid, unspecified
    9A04 Acquired disorders of eyelashes
      9A04.0 Trichiasis without entropion
      9A04.1 Madarosis of eyelid or periocular area
      9A04.Y Other specified acquired disorders of eyelashes
      9A04.Z Acquired disorders of eyelashes, unspecified
    9A05 Movement disorders of eyelid
      9A05.0 Myokymia of eyelid
      9A05.1 Eyelid apraxia
      9A05.Y Other specified movement disorders of eyelid
      9A05.Z Movement disorders of eyelid, unspecified
    9A06 Certain specified disorders of eyelid
      9A06.0 Involvement of eyelid by dermatosis classified elsewhere
      9A06.1 Vitiligo of eyelid or periocular area
      9A06.2 Symblepharon, acquired
      9A06.3 Traumatic scar of eyelid
      9A06.4 Xanthelasma of eyelid
      9A06.5 Tear Trough Deformity
      9A06.6 Sunken Sulcus Deformity
      9A06.7 Dermatitis or eczema of eyelids
        9A06.70 Atopic eczema of eyelids
        9A06.71 Seborrhoeic dermatitis of eyelids
        9A06.72 Allergic contact blepharoconjunctivitis
        9A06.7Y Other specified dermatitis or eczema of eyelids
        9A06.7Z Dermatitis or eczema of eyelids, type unspecified
      9A06.8 Blepharochalasis
      9A06.Y Other specified disorders of eyelid
    9A0Y Other specified disorders of eyelid or peri-ocular area
    9A0Z Disorders of eyelid or peri-ocular area, unspecified
  Disorders of lacrimal apparatus
    9A10 Disorders of lacrimal gland
      9A10.0 Infections of the lacrimal gland
      9A10.1 Orbital inflammatory syndrome
      9A10.2 Benign lymphoepithelial lesion of lacrimal gland
      9A10.3 Hyperlacrimation
      9A10.4 Underproduction of tears
      9A10.Y Other specified disorders of lacrimal gland
      9A10.Z Disorders of lacrimal gland, unspecified
    9A11 Disorders of lacrimal drainage system
      9A11.0 Eversion of lacrimal punctum
      9A11.1 Canaliculitis
      9A11.2 Dacryocystitis
      9A11.3 Conjunctivochalasis
      9A11.4 Punctal stenosis
      9A11.5 Nasolacrimal canalicular stenosis
      9A11.6 Dacryolith
      9A11.7 Nasolacrimal sac stenosis
      9A11.8 Nasolacrimal duct obstruction
      9A11.Y Other specified disorders of lacrimal drainage system
      9A11.Z Disorders of lacrimal drainage system, unspecified
    9A1Y Other specified disorders of lacrimal apparatus
    9A1Z Disorders of lacrimal apparatus, unspecified
  Disorders of orbit
    9A20 Displacement of eyeball
      9A20.0 Axial displacement of eyeball
        9A20.00 Outward displacement of eyeball
        9A20.01 Inward displacement of eyeball
        9A20.0Y Other specified axial displacement of eyeball
        9A20.0Z Axial displacement of eyeball, unspecified
      9A20.1 Non-axial displacement of eyeball
      9A20.Y Other specified displacement of eyeball
      9A20.Z Displacement of eyeball, unspecified
    9A21 Orbital infection
      9A21.0 Orbital cellulitis
      9A21.1 Orbital subperiosteal abscess
      9A21.2 Orbital abscess
      9A21.3 Periostitis of orbit
      9A21.Y Other specified orbital infection
      9A21.Z Orbital infection, unspecified
    9A22 Orbital inflammation
      9A22.0 Dysthyroid orbitopathy
      9A22.1 Diffuse orbital inflammation
      9A22.2 Granulomatous orbital inflammation
      9A22.Y Other specified orbital inflammation
      9A22.Z Orbital inflammation, unspecified
    9A23 Orbital cyst
      9A23.0 Congenital orbital cyst
      9A23.1 Acquired orbital cyst
      9A23.Z Orbital cyst, unspecified
    9A24 Bony deformity of orbit
      9A24.0 Contraction of orbit
      9A24.1 Expansion of orbit
      9A24.3 Enlargement of bony orbit
      9A24.4 Exostosis of orbit
      9A24.Y Other specified bony deformity of orbit
      9A24.Z Bony deformity of orbit, unspecified
    9A25 Soft tissue deformity of orbit
      9A25.0 Anophthalmic socket
      9A25.1 Microphthalmic socket
      9A25.2 Contracted socket
      9A25.3 Oedema of orbit
      9A25.4 Haemorrhage of orbit
      9A25.5 Atrophy of soft tissue of orbit
      9A25.Y Other specified soft tissue deformity of orbit
      9A25.Z Soft tissue deformity of orbit, unspecified
    9A26 Combined bony and soft tissue deformity of orbit
    9A2Y Other specified disorders of orbit
    9A2Z Disorders of orbit, unspecified
  9A4Y Other specified disorders of the ocular adnexa or orbit
  9A4Z Disorders of the ocular adnexa or orbit, unspecified
Disorders of the eyeball anterior segment
  Disorders of conjunctiva
    9A60 Conjunctivitis
      9A60.0 Papillary conjunctivitis
        9A60.00 Giant papillary conjunctivitis
        9A60.01 Acute atopic conjunctivitis
        9A60.02 Allergic conjunctivitis
        9A60.0Y Other specified papillary conjunctivitis
        9A60.0Z Papillary conjunctivitis, unspecified
      9A60.1 Follicular conjunctivitis
      9A60.2 Cicatrizing conjunctivitis
      9A60.3 Mucopurulent conjunctivitis
        9A60.30 Ulceration of conjunctiva
        9A60.31 Abscess of conjunctiva
        9A60.32 Conjunctivitis due to Koch-Weeks bacillus
        9A60.33 Acute epidemic conjunctivitis
        9A60.3Y Other specified mucopurulent conjunctivitis
        9A60.3Z Mucopurulent conjunctivitis, unspecified
      9A60.4 Blepharoconjunctivitis
      9A60.5 Vernal keratoconjunctivitis
      9A60.6 Serous conjunctivitis, except viral
      9A60.Y Other specified conjunctivitis
      9A60.Z Conjunctivitis, unspecified
    9A61 Certain specified disorders of conjunctiva
      9A61.0 Pingueculae
      9A61.1 Pterygium
      9A61.2 Pseudopterygium of conjunctiva
      9A61.3 Conjunctival scars
      9A61.4 Conjunctival vascular disorders
        9A61.40 Vascular abnormalities of conjunctiva
        9A61.4Y Other specified conjunctival vascular disorders
        9A61.4Z Conjunctival vascular disorders, unspecified
      9A61.5 Conjunctival or subconjunctival haemorrhage
      9A61.6 Conjunctival or subconjunctival degenerations or deposits
      9A61.Z Certain specified disorders of conjunctiva, unspecified
    9A62 Mucous membrane pemphigoid with ocular involvement
    9A6Y Other specified disorders of conjunctiva
    9A6Z Disorders of conjunctiva, unspecified
  Disorders of the cornea
    9A70 Hereditary corneal dystrophies
      9A70.0 Endothelial corneal dystrophy
      9A70.Y Other specified hereditary corneal dystrophies
      9A70.Z Hereditary corneal dystrophies, unspecified
    9A71 Infectious keratitis
    9A72 Traumatic keratitis
    9A73 Exposure keratitis
    9A74 Neurotrophic keratitis
    9A75 Autoimmune keratitis
    9A76 Corneal ulcer
    9A77 Corneal scars or opacities
      9A77.0 Contact lens-associated corneal infiltrates
      9A77.1 Adherent leukoma
      9A77.Y Other specified corneal scars or opacities
      9A77.Z Corneal scars or opacities, unspecified
    9A78 Certain specified disorders of cornea
      9A78.0 Corneal neovascularization
      9A78.1 Corneal pigmentations or deposits
      9A78.2 Corneal oedema
        9A78.20 Bullous keratopathy
        9A78.21 Secondary corneal oedema
        9A78.2Y Other specified corneal oedema
        9A78.2Z Corneal oedema, unspecified
      9A78.3 Changes in corneal membranes
      9A78.4 Corneal degeneration
      9A78.5 Corneal deformities
        9A78.50 Keratoconus
        9A78.51 Corneal staphyloma
        9A78.5Y Other specified corneal deformities
        9A78.5Z Corneal deformities, unspecified
      9A78.6 Anaesthesia of cornea
      9A78.7 Hypoesthesia of cornea
      9A78.8 Recurrent erosion of cornea
    9A79 Keratoconjunctivitis sicca
    9A7A Corneal abscess
    9A7B Sclerosing keratitis
    9A7Y Other specified disorders of the cornea
    9A7Z Disorders of the cornea, unspecified
  Disorders of the anterior chamber
    9A80 Hyphaema
    9A81 Parasites in the anterior chamber of the eye
    9A82 Cyst in the anterior chamber of the eye
    9A83 Flat anterior chamber hypotony of eye
    9A8Y Other specified disorders of the anterior chamber
    9A8Z Disorders of the anterior chamber, unspecified
  Disorders of the anterior uvea
    9A90 Degeneration of iris or ciliary body
      9A90.0 Disorders of chamber angle
      9A90.1 Degeneration of iris
      9A90.2 Iris atrophy
      9A90.Y Other specified degeneration of iris or ciliary body
      9A90.Z Degeneration of iris or ciliary body, unspecified
    9A91 Cyst of iris or ciliary body
    9A92 Persistent pupillary membranes
    9A93 Adhesions or disruptions of iris or ciliary body
    9A94 Certain specified disorders of iris or ciliary body
      9A94.0 Rubeosis of iris
      9A94.1 Floppy iris syndrome
      9A94.2 Plateau iris syndrome
      9A94.Y Other disorders of iris and ciliary body
    9A96 Anterior uveitis
      9A96.0 Anterior uveitis not associated with systemic conditions
      9A96.1 Anterior uveitis associated with systemic conditions
      9A96.2 Infection-associated anterior uveitis
      9A96.3 Primary anterior uveitis
      9A96.Y Other specified anterior uveitis
      9A96.Z Anterior uveitis, unspecified
    9A9Y Other specified disorders of the anterior uvea
    9A9Z Disorders of the anterior uvea, unspecified
  Functional disorders of the pupil
    9B00 Disorders of the afferent pupillary system
      9B00.0 Relative afferent pupillary defects
      9B00.1 Amaurotic pupillary reaction
      9B00.2 Paradoxical pupillary reaction to light or darkness
      9B00.3 Wernicke pupils
      9B00.Y Other specified disorders of the afferent pupillary system
      9B00.Z Disorders of the afferent pupillary system, unspecified
    9B01 Disorders of the efferent pupillary system
      9B01.0 Physiologic anisocoria
      9B01.1 Parasympathoparetic pupils
      9B01.2 Pharmacologic inhibition of the parasympathetic pathway
      9B01.3 Iris sphincter disorders
      9B01.4 Pharmacologic parasympathicotonic pupils
      9B01.5 Pharmacologic sympathoparetic pupils
      9B01.6 Sympathotonic pupils
      9B01.7 Episodic unilateral mydriasis
      9B01.Y Other specified disorders of the efferent pupillary system
      9B01.Z Disorders of the efferent pupillary system, unspecified
    9B02 Light-near dissociations
      9B02.0 Argyll Robertson pupil
      9B02.1 Pregeniculate light-near dissociations
      9B02.2 Mesencephalic light-near dissociations
      9B02.Y Other specified light-near dissociations
      9B02.Z Light-near dissociations, unspecified
    9B0Y Other specified functional disorders of the pupil
    9B0Z Functional disorders of the pupil, unspecified
  Disorders of lens
    9B10 Cataract
      9B10.0 Age-related cataract
        9B10.00 Coronary age-related cataract
        9B10.01 Punctate age-related cataract
        9B10.02 Mature age-related cataract
        9B10.0Y Other specified age-related cataract
        9B10.0Z Age-related cataract, unspecified
      9B10.1 Infantile or juvenile cataract
        9B10.10 Combined forms of infantile and juvenile cataract
